EMP1: pathway-derived functional interactions
Reactome functional interaction network. Organism: Homo sapiens.

- EMP1 is acted on by [expression control] JUN.